Reaction: 3-D-glucosyl-1,2-Diacylglycerol (n-C18 2) (MNXM1091601) = 1,2-Diacyl-3-beta-D-galactosyl-sn-glycerol (n-C18 2) (MNXM146474)
Not balanced or not checked.

The same reaction in each source database:
- BiGG: 1,2-Diacyl-3-beta-D-galactosyl-sn-glycerol (n-C18 2) = 3-D-glucosyl-1,2-Diacylglycerol (n-C18 2)

Names: 1,2-diacylglycerol 3-beta-D-glucose epimerase(n-C18 2)

Source identifiers: BiGG MGDGE182_9_12
MetaNetX MNXR159626
